Relations of Homo sapiens PIN1 in PhosphoSitePlus, through Pathway Commons

PIN1 has its phosphorylation controlled by AURKA [PMID 10037602, 11723108, 18062707, 21714498, 22158035, 22926167 and 4 more]; DAPK1 [PMID 21497122, 23090969, 25849135, 26387736]; MAP3K11 [PMID 22566623, 27251275, 34048060, 34052323]; MAPK8 [PMID 34048060]; MAPK9 [PMID 34048060]; PLK1 [PMID 16118204, 22926167]; PRKACA [PMID 10037602, 11723108, 18062707, 21497122, 21714498, 22158035 and 7 more].